One subsystem of hp26695 (BioModels MODEL2404260001), a genome-scale metabolic model of an unnamed organism: 4 reactions and 4 genes.
The model assigns no subsystems; reactions are grouped by the KEGG pathway of their KEGG reaction, so a group may be only a fragment of its pathway.

reaction | equation | compartment | EC | gene rule | PMID
Glutamine synthetase | ATP C10H12N5O13P3 + L-Glutamate + Ammonium => ADP C10H12N5O10P2 + L-Glutamine + H+ + Phosphate | cytosol | 6.3.1.2 | glnA | -
FORAMD | Formamide + H2O => Formate + Ammonium | cytosol | 3.5.1.49 | amiF | -
Glutamate dehydrogenase (NADP) | L-Glutamate + H2O + NADP+ <=> 2-Oxoglutarate + H+ + NADPH + Ammonium | cytosol | 1.4.1.3, 1.4.1.4 | gdhA | -
ethylnitronate:oxygen 2-oxidoreductase | Ethylnitronate + O2 + Reduced FMN => Acetaldehyde + Nitrite + FMN + H2O | cytosol | 1.13.12.16 | HP0773 | -

Genes: glnA, amiF, gdhA, HP0773

Subsystem: Nitrogen metabolism